# trans-4-hydroxy-L-proline 2-epimerase
KEGG reaction R03296

## Equation
Hydroxyproline <=> cis-4-Hydroxy-D-proline

## Compounds
Hydroxyproline (C01157, C5H9NO3)
cis-4-Hydroxy-D-proline (C03440, C5H9NO3)

## Substrate-product pairs
Hydroxyproline / cis-4-Hydroxy-D-proline (RC00479)

## Pathways
D-Amino acid metabolism (map00470)
Metabolic pathways (map01100)

## Modules
Hydroxyproline degradation, trans-4-hydroxy-L-proline => 2-oxoglutarate (M00948)

## Enzymes
4-hydroxyproline epimerase (EC 5.1.1.8)

## Orthologs
4-hydroxyproline epimerase (lhpA, K12658)

## Cross-references
RHEA: 21155
